Pathway figure: Reduced methylation of PFKFB3 in cancer cells shunts glucose towards the pentose phosphate pathway
Paper: Reduced methylation of PFKFB3 in cancer cells shunts glucose towards the pentose phosphate pathway. Takehiro Yamamoto, et al. Nat Commun. 2014 Mar 17;5:3480. PMC3959213, Figure 1
Possible Homo sapiens genes, matched automatically to the figure's text: GAPDH, G6PD, GPI, TKT, ALDOA, ENO1

Caption: U937 cells were treated with 25 μM haemin for 6 h. Cells were then incubated with 13C6-labelled glucose for 5 min. Data show amounts of 13C-labelled metabolites in glycolysis and PPP (open bar, control; closed bar, haemin-treated cells). ∑ glycolysis; total sum values of 13C6-G-6-P, 13C6-F-1,6-BP, 13C3-GA3P, 13C3-DHAP and 13C3-BPG. ∑ PPP indicates total sum values of 13C6-G-6-P, 13C6-6-PG, 13C5-R-5-P, 13C5-Ru-5-P and 13C3-GA3P. BPG is expressed as total sum values of 2,3-BPG and 1,3-BPG. Inset, HO-1 expression in haemin-treated cells. Data are expressed as mean+s.d. (nmol 10−8 cells) of five separate experiments. *P<0.05 versus controls (unpaired Student’s t-test). ND; not detected; G-6-P, glucose 6-phosphate; F-6-P, fructose-6-phosphate; F-1,6-BP, fructose 1,6-bisphosphate; GA3P, glyceraldehyde 3-phosphate; DHAP, dihydroxyacetone phosphate; BPG, bisphosphoglycerate; 3-PG, 3-phosphoglycerate; 2-PG, 2-phosphoglycerate; PEP, phosphoenolpyruvate; 6-PG, 6-phosphogluconate; Ru-5-P, ribulose-5-phosphate; R-5-P, ribose-5-phosphate; Xu-5-P, xylulose-5-phosphate; Sed-7P, sedoheptulose-7-phosphate; Ery-4P, erythrose-4-phosphate.
